MNXR173610: gamma-L-glutamyl-4-amino-2-hydroxybutyryl-[acp]:ribostamycin gamma-L-glutamyl-4-amino-2-hydroxybutyryltransferase

Reaction: gamma-L-glutamyl-butirosin B + ACP = gamma-L-Glutamyl-4-amino-2-hydroxybutyryl-ACP + ribostamycin
Not balanced or not checked.
Compounds:
- gamma-L-glutamyl-butirosin B (MNXM11634; chebi:65086), C26H51N6O15, charge 3, SMILES [NH3+]C[C@H]1O[C@H](O[C@H]2[C@H](O[C@@H]3O[C@H](CO)[C@@H](O)[C@H]3O)[C@@H](O)[C@H](NC(=O)[C@@H](O)CCNC(=O)CC[C@H]([NH3+])C(=O)[O-])C[C@@H]2[NH3+])[C@H]([NH3+])[C@@H](O)[C@@H]1O
- ACP (MNXM740696; seedM:cpd11493)
- gamma-L-Glutamyl-4-amino-2-hydroxybutyryl-ACP (MNXM727088; seedM:cpd17993), C9H15N2O5S*, charge 0, SMILES [*]SC(=O)[C@@H](O)CCNC(=O)CC[C@H]([NH3+])C(=O)[O-]
- ribostamycin (MNXM89227; chebi:65028), C17H38N4O10, charge 4, SMILES [NH3+]C[C@H]1O[C@H](O[C@H]2[C@H](O[C@@H]3O[C@H](CO)[C@@H](O)[C@H]3O)[C@@H](O)[C@H]([NH3+])C[C@@H]2[NH3+])[C@H]([NH3+])[C@@H](O)[C@@H]1O
EC numbers: 2.3.2.-; 2.3.2.19 (ribostamycin 4-(gamma-L-glutamylamino)-(S)-2-hydroxybutanoate transferase)

The same reaction in each source database:
- ModelSEED rxn15863 (gamma-L-glutamyl-4-amino-2-hydroxybutyryl-[acp]:ribostamycin gamma-L-glutamyl-4-amino-2-hydroxybutyryltransferase; 4-(gamma-L-glutamylamino)-(S)-2-hydroxybutanoyl-[acp]:ribostamycin 4-(gamma-L-glutamylamino)-(S)-2-hydroxybutanoate transferase; R08909): Vistamycin + gamma-L-Glutamyl-4-amino-2-hydroxybutyryl-ACP = 4 H+ + ACP + gamma-L-Glutamyl-butirosin B
